# Pho85p/Pcl1p complex
Organism: Saccharomyces cerevisiae S288C
Source: CYC2008 curated catalogue

Subunits:
- PCL1
- PHO85

Method: Two-hybrid
References: PMID 9032248